Genome destabilization by homologous recombination in the germline
Genome destabilization by homologous recombination in the germline. Mariko Sasaki, et al. Nat Rev Mol Cell Biol. ;11(3):182-195. PMC3073813, F1

A double-strand break (DSB) introduced by Spo11 is resected to expose 3′ ssDNA tails. Mediated by Rad51 and Dmc1, one of the 3′ ssDNA tails first invades the homologous chromosome to form a displacement loop (D-loop) and heteroduplex DNA (highlighted), and then initiates DNA synthesis. In the canonical pathway, capture of the second end, DNA synthesis and ligation generate Holliday junctions flanking the DSB site. The Holliday junctions can be resolved by cutting the outside strands (filled arrowheads) or crossed strands (open arrowheads) of each junction (two of the four possible resolution configurations are shown here). In principle, resolution can lead to either a crossover or a noncrossover configuration of the DNA flanking the recombination site. In vivo, however, most resolution products are crossovers. An alternative recombination pathway depicted on the right (known as synthesis-dependent strand annealing (SDSA)) leads primarily to noncrossovers. In both types of pathway, gene conversion can occur by mismatch repair if DNA sequence polymorphisms are incorporated into the heteroduplex DNA that forms as part of the recombination process.
